Reaction: ATP + D-Ribose 5-phosphate <-> AMP + 5-Phospho-alpha-D-ribose 1-diphosphate (SABIO-RK) (part 1 of 2)

Bacillus subtilis: ribose-phosphate diphosphokinase (EC 2.7.6.1), prs (P14193). Source: Catalytic residues Lys197 and Arg199 of Bacillus subtilis phosphoribosyl diphosphate synthase. Alanine-scanning mutagenesis of the flexible catalytic loop (PMID 16008562).
  - D-Ribose 5-phosphate + ATP => 5-Phospho-alpha-D-ribose 1-diphosphate + AMP; cofactor Mg2+; rate law Sequential Bi Bi; recombinant; pH 8, 37 °C; concentration(ATP) 0.0001 to 0.002 M, Vmax 0.0018 ± 6.5e-05 mol s^-1 g^-1, concentration(Mg2+) 0.01 M, Km(ATP) 0.000191 ± 3.3e-05 M, Km(D-Ribose 5-phosphate) 0.00023 ± 4.3e-05 M, Kd(ATP) 0.001089 ± 0.000322 M, concentration(D-Ribose 5-phosphate) 0.00025 to 0.002 M
  - ATP + D-Ribose 5-phosphate => AMP + 5-Phospho-alpha-D-ribose 1-diphosphate; cofactor Mg2+; Vmax 0.0008667 ± 7.667e-05 mol s^-1 g^-1, Km(ATP) 0.00019 ± 4.5e-05 M, concentration(ATP) 2.5e-05 to 0.0008 M, concentration(D-Ribose 5-phosphate) 0.005 M
  - D-Ribose 5-phosphate + ATP => 5-Phospho-alpha-D-ribose 1-diphosphate + AMP; cofactor Mg2+; rate law Competitive inhibition; recombinant; pH 8, 37 °C; concentration(AMP) 0 to 0.001 M, concentration(Mg2+) 0.01 M, concentration(ATP) 0.0001 to 0.002 M, Ki(AMP) 0.000131 ± 3.5e-05 M, Vmax 0.0018 ± 6.5e-05 mol s^-1 g^-1, concentration(D-Ribose 5-phosphate) 0.005 M, Km(ATP) 0.000191 ± 3.3e-05 M
  - D-Ribose 5-phosphate + ATP => AMP + 5-Phospho-alpha-D-ribose 1-diphosphate; cofactor Mg2+; Kd(ATP) 0.000167 ± 9.9e-05 M, Km(D-Ribose 5-phosphate) 0.000217 ± 4.8e-05 M, concentration(Mg2+) 0.01 M, Km(ATP) 0.00012 ± 2.4e-05 M, concentration(ATP) 5e-05 to 0.002 M, concentration(D-Ribose 5-phosphate) 0.0001 to 0.005 M, Vmax 5e-08 ± 3.333e-09 mol s^-1 g^-1
  - ATP + D-Ribose 5-phosphate => AMP + 5-Phospho-alpha-D-ribose 1-diphosphate; cofactor Mg2+; concentration(Mg2+) 0.005 M, concentration(ATP) 5e-05 to 0.0018 M, Kd(ATP) 0.000323 ± 0.000146 M, Km(ATP) 5.7e-05 ± 1.6e-05 M, Vmax 6.667e-08 ± 3.333e-09 mol s^-1 g^-1, concentration(D-Ribose 5-phosphate) 0.0001 to 0.0032 M, Km(D-Ribose 5-phosphate) 0.000106 ± 2.7e-05 M
  - ATP + D-Ribose 5-phosphate => 5-Phospho-alpha-D-ribose 1-diphosphate + AMP; cofactor Mg2+; Vmax 0.0008 ± 0.0001667 mol s^-1 g^-1, concentration(ATP) 2.5e-05 to 0.0008 M, Km(ATP) 0.00013 ± 8.2e-05 M, concentration(D-Ribose 5-phosphate) 0.005 M
  - ATP + D-Ribose 5-phosphate => AMP + 5-Phospho-alpha-D-ribose 1-diphosphate; cofactor Mg2+; concentration(D-Ribose 5-phosphate) 0.005 M, Vmax 0.001383 ± 0.0002333 mol s^-1 g^-1, Km(ATP) 0.00056 ± 0.0002 M, concentration(ATP) 2.5e-05 to 0.0008 M
  - D-Ribose 5-phosphate + ATP => AMP + 5-Phospho-alpha-D-ribose 1-diphosphate; cofactor Mg2+; Km(ATP) 0.00029 ± 0.00011 M, Vmax 0.001267 ± 0.0001333 mol s^-1 g^-1, concentration(D-Ribose 5-phosphate) 0.005 M, concentration(ATP) 2.5e-05 to 0.0008 M
  - ATP + D-Ribose 5-phosphate => AMP + 5-Phospho-alpha-D-ribose 1-diphosphate; cofactor Mg2+; Km(ATP) 0.00087 ± 0.00021 M, concentration(ATP) 2.5e-05 to 0.0008 M, concentration(D-Ribose 5-phosphate) 0.005 M, Vmax 0.002167 ± 0.0003333 mol s^-1 g^-1
  - D-Ribose 5-phosphate + ATP => 5-Phospho-alpha-D-ribose 1-diphosphate + AMP; cofactor Mg2+; concentration(ATP) 2.5e-05 to 0.0008 M, concentration(D-Ribose 5-phosphate) 0.005 M, Vmax 0.0004 ± 3.5e-05 mol s^-1 g^-1, Km(ATP) 0.00019 ± 3.6e-05 M
  - ATP + D-Ribose 5-phosphate => AMP + 5-Phospho-alpha-D-ribose 1-diphosphate; cofactor Mg2+; concentration(D-Ribose 5-phosphate) 0.005 M, Km(ATP) 0.00048 ± 0.00015 M, concentration(ATP) 2.5e-05 to 0.0008 M, Vmax 0.001833 ± 0.0003333 mol s^-1 g^-1
  - D-Ribose 5-phosphate + ATP => 5-Phospho-alpha-D-ribose 1-diphosphate + AMP; cofactor Mg2+; Km(ATP) 0.00023 ± 5.5e-05 M, concentration(ATP) 2.5e-05 to 0.0008 M, concentration(D-Ribose 5-phosphate) 0.005 M, Vmax 0.001467 ± 0.0001333 mol s^-1 g^-1
  - D-Ribose 5-phosphate + ATP => 5-Phospho-alpha-D-ribose 1-diphosphate + AMP; cofactor Mg2+; rate law Competitive product inhibition; recombinant; pH 8, 37 °C; Ki(5-Phospho-alpha-D-ribose 1-diphosphate) 0.000157 ± 5e-05 M, concentration(ATP) 0.0001 to 0.002 M, concentration(D-Ribose 5-phosphate) 0.005 M, Vmax 0.0018 ± 6.5e-05 mol s^-1 g^-1, Km(ATP) 0.000191 ± 3.3e-05 M, concentration(5-Phospho-alpha-D-ribose 1-diphosphate) 0 to 0.001 M, concentration(Mg2+) 0.01 M
  - D-Ribose 5-phosphate + ATP => 5-Phospho-alpha-D-ribose 1-diphosphate + AMP; cofactor Mg2+; rate law Noncompetitive inhibition; recombinant; pH 8, 37 °C; concentration(D-Ribose 5-phosphate) 0.0001 to 0.005 M, Ki(AMP) 0.000353 ± 0.000108 M, concentration(Mg2+) 0.01 M, Ki(AMP) 0.002365 ± 0.000709 M, concentration(ATP) 0.0015 M, Km(D-Ribose 5-phosphate) 0.00023 ± 4.3e-05 M, concentration(AMP) 0 to 0.001 M, Vmax 0.0018 ± 6.5e-05 mol s^-1 g^-1
  - D-Ribose 5-phosphate + ATP => AMP + 5-Phospho-alpha-D-ribose 1-diphosphate; cofactor Mg2+; rate law Noncompetitive product inhibition; recombinant; pH 8, 37 °C; concentration(5-Phospho-alpha-D-ribose 1-diphosphate) 0 to 0.001 M, Km(D-Ribose 5-phosphate) 0.00023 ± 4.3e-05 M, concentration(D-Ribose 5-phosphate) 0.0001 to 0.005 M, Ki(5-Phospho-alpha-D-ribose 1-diphosphate) 0.001548 ± 0.00068 M, concentration(Mg2+) 0.01 M, Ki(5-Phospho-alpha-D-ribose 1-diphosphate) 0.002877 ± 0.000763 M, Vmax 0.0018 ± 6.5e-05 mol s^-1 g^-1, concentration(ATP) 0.0015 M
  - ATP + D-Ribose 5-phosphate => AMP + 5-Phospho-alpha-D-ribose 1-diphosphate; inhibited by ADP; cofactor Mg2+; rate law Inhibition; recombinant; pH 8, 37 °C; concentration(D-Ribose 5-phosphate) 0.005 M, concentration(ATP) 0.0001 to 0.002 M, Ki(ADP) 0.000116 ± 3e-06 M, Ki(ADP) 9.9e-05 ± 7e-06 M, concentration(Mg2+) 0.006 M, concentration(ADP) 0 to 0.0003 M, Hill coefficient(ADP) 4.47 ± 0.34, Hill coefficient(ADP) 3.32 ± 0.07
  - ATP + D-Ribose 5-phosphate => AMP + 5-Phospho-alpha-D-ribose 1-diphosphate; inhibited by ADP; cofactor Mg2+; Hill coefficient(ADP) 2.77 ± 0.12, Ki(ADP) 0.000296 ± 3.4e-05 M, concentration(Mg2+) 0.006 M, concentration(ATP) 0.0001 to 0.002 M, Hill coefficient(ADP) 1.93 ± 1.39, concentration(ADP) 0 to 0.001 M, Ki(ADP) 0.00149 ± 0.00043 M, concentration(D-Ribose 5-phosphate) 0.005 M
  - ATP + D-Ribose 5-phosphate => 5-Phospho-alpha-D-ribose 1-diphosphate + AMP; inhibited by ADP; cofactor Mg2+; concentration(D-Ribose 5-phosphate) 0.005 M, concentration(ATP) 0.0001 to 0.0008 M, Hill coefficient(ADP) 4.05 ± 0.9, concentration(Mg2+) 0.006 M, Hill coefficient(ADP) 2.31 ± 0.02, Ki(ADP) 0.00019 ± 5.4e-05 M, Ki(ADP) 5.6e-05 ± 1e-06 M, concentration(ADP) 0 to 0.00075 M
  - ATP + D-Ribose 5-phosphate => 5-Phospho-alpha-D-ribose 1-diphosphate + AMP; inhibited by ADP; cofactor Mg2+; Hill coefficient(ADP) 3.91 ± 0.08, concentration(ATP) 0.0001 to 0.0008 M, concentration(D-Ribose 5-phosphate) 0.005 M, Ki(ADP) 0.000224 ± 3e-05 M, Ki(ADP) 0.000186 ± 8.3e-05 M, concentration(Mg2+) 0.006 M, concentration(ADP) 0 to 0.00075 M, Hill coefficient(ADP) 2.87 ± 0.25
Bacillus subtilis: ribose-phosphate diphosphokinase (EC 2.7.6.1), prs (P14193). Source: Purification and properties of phosphoribosyl-diphosphate synthetase from Bacillus subtilis (PMID 2169413).
  - D-Ribose 5-phosphate + ATP => AMP + 5-Phospho-alpha-D-ribose 1-diphosphate; rate law Sequential; recombinant; pH 8.2, 37 °C; Km(D-Ribose 5-phosphate) 0.00048 ± 7e-05 M, concentration(ATP) 0.003 M, Km(ATP) 0.00066 ± 0.0001 M, Vmax 0.003 to 0.003333 mol s^-1 g^-1, concentration(D-Ribose 5-phosphate) 0.005 M
  - D-Ribose 5-phosphate + ATP => 5-Phospho-alpha-D-ribose 1-diphosphate + AMP; inhibited by ADP; rate law Allosteric inhibition; recombinant; pH 8.2, 37 °C; concentration(ADP) 0 to 0.002 M, Hill coefficient(ADP) 1.5 to 2, concentration(D-Ribose 5-phosphate) 0.0002 to 0.005 M
Escherichia coli: ribose-phosphate diphosphokinase (EC 2.7.6.1), prs (P0A717). Source: Phosphoribosylpyrophosphate synthetase of Escherichia coli. Properties of the purified enzyme and primary structure of the prs gene (PMID 3009477).
  - D-Ribose 5-phosphate + ATP => AMP + 5-Phospho-alpha-D-ribose 1-diphosphate; activated by Phosphate; cofactor Mg2+; rate law Michaelis-Menten; 37 °C; concentration(Mg2+) 0.005 M, concentration(D-Ribose 5-phosphate) 0.005 M, concentration(ATP) 0 to 0.002 M, Km(ATP) 9.4e-05 ± 1.1e-05 M, concentration(Phosphate) 0.05 M
  - D-Ribose 5-phosphate + ATP => 5-Phospho-alpha-D-ribose 1-diphosphate + AMP; activated by Phosphate; cofactor Mg2+; rate law Michaelis-Menten; 37 °C; concentration(ATP) 0.002 M, concentration(Phosphate) 0.05 M, Km(D-Ribose 5-phosphate) 0.000138 ± 2.6e-05 M, concentration(Mg2+) 0.005 M, concentration(D-Ribose 5-phosphate) 0 to 0.005 M
Homo sapiens: ribose-phosphate diphosphokinase (EC 2.7.6.1), PRPS1 (P60891). Source: The genetic and functional basis of purine nucleotide feedback-resistant phosphoribosylpyrophosphate synthetase superactivity (PMID 7593598).
  - D-Ribose 5-phosphate + ATP => AMP + 5-Phospho-alpha-D-ribose 1-diphosphate; tissue fibroblast; activated by Phosphate; cofactor Mg2+; rate law Michaelis-Menten; recombinant; concentration(ATP) 7.5e-06 to 0.0001 M, Km(ATP) 2.3e-05 ± 3e-06 M, concentration(D-Ribose 5-phosphate) 0.00035 M, concentration(Mg2+) 0.006 M, concentration(Phosphate) 0.001 M
  - ATP + D-Ribose 5-phosphate => 5-Phospho-alpha-D-ribose 1-diphosphate + AMP; tissue fibroblast; activated by Phosphate; cofactor Mg2+; rate law Michaelis-Menten; recombinant; concentration(D-Ribose 5-phosphate) 0 to 0.0002 M, concentration(ATP) 0.0005 M, Km(D-Ribose 5-phosphate) 5.4e-05 ± 5e-06 M, concentration(Mg2+) 0.006 M, concentration(Phosphate) 0.001 M
  - D-Ribose 5-phosphate + ATP => 5-Phospho-alpha-D-ribose 1-diphosphate + AMP; tissue fibroblast; activated by Phosphate; cofactor Mg2+; concentration(Phosphate) 0.001 M, concentration(ATP) 7.5e-06 to 0.0001 M, Km(ATP) 2e-05 M, concentration(D-Ribose 5-phosphate) 0.00035 M, concentration(Mg2+) 0.006 M
  - ATP + D-Ribose 5-phosphate => 5-Phospho-alpha-D-ribose 1-diphosphate + AMP; tissue fibroblast; activated by Phosphate; cofactor Mg2+; concentration(ATP) 0.0005 M, concentration(D-Ribose 5-phosphate) 0 to 0.0002 M, concentration(Phosphate) 0.001 M, Km(D-Ribose 5-phosphate) 5.2e-05 M, concentration(Mg2+) 0.006 M
  - ATP + D-Ribose 5-phosphate => 5-Phospho-alpha-D-ribose 1-diphosphate + AMP; tissue fibroblast; activated by Phosphate; cofactor Mg2+; concentration(ATP) 7.5e-06 to 0.0001 M, concentration(D-Ribose 5-phosphate) 0.00035 M, concentration(Mg2+) 0.006 M, concentration(Phosphate) 0.001 M, Km(ATP) 2.8e-05 M
  - ATP + D-Ribose 5-phosphate => AMP + 5-Phospho-alpha-D-ribose 1-diphosphate; tissue fibroblast; activated by Phosphate; cofactor Mg2+; concentration(ATP) 0.0005 M, Km(D-Ribose 5-phosphate) 5.6e-05 M, concentration(Mg2+) 0.006 M, concentration(D-Ribose 5-phosphate) 0 to 0.0002 M, concentration(Phosphate) 0.001 M
  - ATP + D-Ribose 5-phosphate => AMP + 5-Phospho-alpha-D-ribose 1-diphosphate; tissue fibroblast; activated by Phosphate; cofactor Mg2+; concentration(D-Ribose 5-phosphate) 0.00035 M, concentration(Mg2+) 0.006 M, concentration(Phosphate) 0.001 M, Km(ATP) 2.6e-05 M, concentration(ATP) 7.5e-06 to 0.0001 M
  - ATP + D-Ribose 5-phosphate => 5-Phospho-alpha-D-ribose 1-diphosphate + AMP; tissue fibroblast; activated by Phosphate; cofactor Mg2+; concentration(Mg2+) 0.006 M, concentration(ATP) 0.0005 M, concentration(Phosphate) 0.001 M, concentration(D-Ribose 5-phosphate) 0 to 0.0002 M, Km(D-Ribose 5-phosphate) 4.9e-05 M
  - D-Ribose 5-phosphate + ATP => AMP + 5-Phospho-alpha-D-ribose 1-diphosphate; tissue fibroblast; activated by Phosphate; cofactor Mg2+; concentration(Mg2+) 0.006 M, concentration(ATP) 7.5e-06 to 0.0001 M, concentration(Phosphate) 0.001 M, concentration(D-Ribose 5-phosphate) 0.00035 M, Km(ATP) 1.9e-05 M
  - D-Ribose 5-phosphate + ATP => 5-Phospho-alpha-D-ribose 1-diphosphate + AMP; tissue fibroblast; activated by Phosphate; cofactor Mg2+; concentration(Mg2+) 0.006 M, Km(D-Ribose 5-phosphate) 5.1e-05 M, concentration(D-Ribose 5-phosphate) 0 to 0.0002 M, concentration(Phosphate) 0.001 M, concentration(ATP) 0.0005 M
  - ATP + D-Ribose 5-phosphate => AMP + 5-Phospho-alpha-D-ribose 1-diphosphate; tissue fibroblast; activated by Phosphate; cofactor Mg2+; Km(ATP) 2.2e-05 M, concentration(ATP) 7.5e-06 to 0.0001 M, concentration(Mg2+) 0.006 M, concentration(D-Ribose 5-phosphate) 0.00035 M, concentration(Phosphate) 0.001 M
  - ATP + D-Ribose 5-phosphate => 5-Phospho-alpha-D-ribose 1-diphosphate + AMP; tissue fibroblast; activated by Phosphate; cofactor Mg2+; concentration(ATP) 0.0005 M, concentration(Phosphate) 0.001 M, Km(D-Ribose 5-phosphate) 5.5e-05 M, concentration(D-Ribose 5-phosphate) 0 to 0.0002 M, concentration(Mg2+) 0.006 M
  - D-Ribose 5-phosphate + ATP => AMP + 5-Phospho-alpha-D-ribose 1-diphosphate; tissue fibroblast; activated by Phosphate; cofactor Mg2+; concentration(Phosphate) 0.001 M, concentration(D-Ribose 5-phosphate) 0.00035 M, Km(ATP) 2.1e-05 M, concentration(Mg2+) 0.006 M, concentration(ATP) 7.5e-06 to 0.0001 M
  - D-Ribose 5-phosphate + ATP => 5-Phospho-alpha-D-ribose 1-diphosphate + AMP; tissue fibroblast; activated by Phosphate; cofactor Mg2+; Km(D-Ribose 5-phosphate) 5e-05 M, concentration(Mg2+) 0.006 M, concentration(ATP) 0.0005 M, concentration(D-Ribose 5-phosphate) 0 to 0.0002 M, concentration(Phosphate) 0.001 M
  - D-Ribose 5-phosphate + ATP => 5-Phospho-alpha-D-ribose 1-diphosphate + AMP; tissue fibroblast; activated by Phosphate; cofactor Mg2+; rate law Hill Cooperativity; recombinant; S_half(Phosphate) 0.00088 ± 0.0001 M, concentration(ATP) 0.0005 M, concentration(Phosphate) 2.5e-05 to 0.008 M, concentration(Mg2+) 0.006 M, Hill coefficient(Phosphate) 0.0031 ± 0.0003 M, concentration(D-Ribose 5-phosphate) 0.00035 M
  - ATP + D-Ribose 5-phosphate => AMP + 5-Phospho-alpha-D-ribose 1-diphosphate; tissue fibroblast; activated by Phosphate; inhibited by ADP; cofactor Mg2+; concentration(Phosphate) 0.001 M, concentration(Mg2+) 0.006 M, IC50(ADP) 2.1e-05 M, concentration(ATP) 0.0005 M, concentration(D-Ribose 5-phosphate) 0.00035 M, concentration(ADP) 0 to 0.0005 M
  - D-Ribose 5-phosphate + ATP => 5-Phospho-alpha-D-ribose 1-diphosphate + AMP; tissue fibroblast; activated by Phosphate; inhibited by ADP; cofactor Mg2+; concentration(ADP) 0 to 0.00025 M, concentration(D-Ribose 5-phosphate) 0.00035 M, IC50(ADP) 3.1e-05 M, concentration(ATP) 0.0005 M, concentration(Mg2+) 0.006 M, concentration(Phosphate) 0.001 M
  - ATP + D-Ribose 5-phosphate => AMP + 5-Phospho-alpha-D-ribose 1-diphosphate; tissue fibroblast; activated by Phosphate; inhibited by ADP; cofactor Mg2+; concentration(D-Ribose 5-phosphate) 0.00035 M, concentration(ATP) 0.0005 M, concentration(ADP) 0 to 0.0005 M, concentration(Mg2+) 0.006 M, IC50(ADP) 7.5e-05 M, concentration(Phosphate) 0.001 M
  - ATP + D-Ribose 5-phosphate => AMP + 5-Phospho-alpha-D-ribose 1-diphosphate; tissue fibroblast; activated by Phosphate; inhibited by ADP; cofactor Mg2+; IC50(ADP) 5.8e-05 M, concentration(ADP) 0 to 0.00025 M, concentration(D-Ribose 5-phosphate) 0.00035 M, concentration(Phosphate) 0.001 M, concentration(Mg2+) 0.006 M, concentration(ATP) 0.0005 M
  - D-Ribose 5-phosphate + ATP => AMP + 5-Phospho-alpha-D-ribose 1-diphosphate; tissue fibroblast; activated by Phosphate; inhibited by ADP; cofactor Mg2+; concentration(Phosphate) 0.001 M, concentration(ADP) 0 to 0.0005 M, concentration(D-Ribose 5-phosphate) 0.00035 M, concentration(ATP) 0.0005 M, concentration(Mg2+) 0.006 M, IC50(ADP) 7.8e-05 M
  - D-Ribose 5-phosphate + ATP => AMP + 5-Phospho-alpha-D-ribose 1-diphosphate; tissue fibroblast; activated by Phosphate; inhibited by ADP; cofactor Mg2+; concentration(Mg2+) 0.006 M, concentration(ATP) 0.0005 M, concentration(Phosphate) 0.001 M, concentration(ADP) 0 to 0.00025 M, concentration(D-Ribose 5-phosphate) 0.00035 M, IC50(ADP) 4.6e-05 M
  - ATP + D-Ribose 5-phosphate => AMP + 5-Phospho-alpha-D-ribose 1-diphosphate; tissue fibroblast; activated by Phosphate; inhibited by ADP; cofactor Mg2+; concentration(ATP) 0.0005 M, IC50(ADP) 0.000128 M, concentration(ADP) 0 to 0.0005 M, concentration(D-Ribose 5-phosphate) 0.00035 M, concentration(Mg2+) 0.006 M, concentration(Phosphate) 0.001 M
  - ATP + D-Ribose 5-phosphate => 5-Phospho-alpha-D-ribose 1-diphosphate + AMP; tissue fibroblast; activated by Phosphate; inhibited by ADP; cofactor Mg2+; concentration(Mg2+) 0.006 M, concentration(ADP) 0 to 0.00025 M, concentration(D-Ribose 5-phosphate) 0.00035 M, IC50(ADP) 9.1e-05 M, concentration(ATP) 0.0005 M, concentration(Phosphate) 0.001 M
  - D-Ribose 5-phosphate + ATP => AMP + 5-Phospho-alpha-D-ribose 1-diphosphate; tissue fibroblast; activated by Phosphate; inhibited by ADP; cofactor Mg2+; concentration(ADP) 0 to 0.0005 M, IC50(ADP) 0.00015 M, concentration(Mg2+) 0.006 M, concentration(Phosphate) 0.001 M, concentration(D-Ribose 5-phosphate) 0.00035 M, concentration(ATP) 0.0005 M
  - ATP + D-Ribose 5-phosphate => 5-Phospho-alpha-D-ribose 1-diphosphate + AMP; tissue fibroblast; activated by Phosphate; inhibited by ADP; cofactor Mg2+; concentration(ATP) 0.0005 M, concentration(ADP) 0 to 0.00025 M, concentration(Mg2+) 0.006 M, concentration(Phosphate) 0.001 M, concentration(D-Ribose 5-phosphate) 0.00035 M, IC50(ADP) 9.2e-05 M
  - D-Ribose 5-phosphate + ATP => 5-Phospho-alpha-D-ribose 1-diphosphate + AMP; tissue fibroblast; activated by Phosphate; inhibited by ADP; cofactor Mg2+; concentration(ATP) 0.0005 M, IC50(ADP) 6.9e-05 M, concentration(Mg2+) 0.006 M, concentration(Phosphate) 0.001 M, concentration(D-Ribose 5-phosphate) 0.00035 M, concentration(ADP) 0 to 0.0005 M
  - D-Ribose 5-phosphate + ATP => 5-Phospho-alpha-D-ribose 1-diphosphate + AMP; tissue fibroblast; activated by Phosphate; inhibited by ADP; cofactor Mg2+; concentration(Mg2+) 0.006 M, concentration(ADP) 0 to 0.00025 M, IC50(ADP) 5.2e-05 M, concentration(Phosphate) 0.001 M, concentration(D-Ribose 5-phosphate) 0.00035 M, concentration(ATP) 0.0005 M
  - ATP + D-Ribose 5-phosphate => AMP + 5-Phospho-alpha-D-ribose 1-diphosphate; tissue fibroblast; activated by Phosphate; inhibited by ADP; cofactor Mg2+; concentration(ATP) 0.0005 M, concentration(Phosphate) 0.001 M, concentration(Mg2+) 0.006 M, IC50(ADP) 0.000141 M, concentration(ADP) 0 to 0.0005 M, concentration(D-Ribose 5-phosphate) 0.00035 M
  - D-Ribose 5-phosphate + ATP => AMP + 5-Phospho-alpha-D-ribose 1-diphosphate; tissue fibroblast; activated by Phosphate; inhibited by ADP; cofactor Mg2+; concentration(Mg2+) 0.006 M, concentration(ADP) 0 to 0.00025 M, IC50(ADP) 0.000106 M, concentration(Phosphate) 0.001 M, concentration(D-Ribose 5-phosphate) 0.00035 M, concentration(ATP) 0.0005 M
  - D-Ribose 5-phosphate + ATP => 5-Phospho-alpha-D-ribose 1-diphosphate + AMP; tissue fibroblast; activated by Phosphate; cofactor Mg2+; concentration(Phosphate) 2.5e-05 to 0.008 M, Hill coefficient(Phosphate) 0.0023 M, concentration(Mg2+) 0.006 M, concentration(ATP) 0.0005 M, S_half(Phosphate) 0.00026 M, concentration(D-Ribose 5-phosphate) 0.00035 M
  - ATP + D-Ribose 5-phosphate => AMP + 5-Phospho-alpha-D-ribose 1-diphosphate; tissue fibroblast; activated by Phosphate; cofactor Mg2+; S_half(Phosphate) 0.00032 M, concentration(Phosphate) 2.5e-05 to 0.008 M, Hill coefficient(Phosphate) 0.0021 M, concentration(D-Ribose 5-phosphate) 0.00035 M, concentration(ATP) 0.0005 M, concentration(Mg2+) 0.006 M
  - D-Ribose 5-phosphate + ATP => AMP + 5-Phospho-alpha-D-ribose 1-diphosphate; tissue fibroblast; activated by Phosphate; cofactor Mg2+; concentration(ATP) 0.0005 M, concentration(Phosphate) 2.5e-05 to 0.008 M, concentration(D-Ribose 5-phosphate) 0.00035 M, concentration(Mg2+) 0.006 M, Hill coefficient(Phosphate) 0.0017 M, S_half(Phosphate) 0.00015 M
  - D-Ribose 5-phosphate + ATP => 5-Phospho-alpha-D-ribose 1-diphosphate + AMP; tissue fibroblast; activated by Phosphate; cofactor Mg2+; concentration(D-Ribose 5-phosphate) 0.00035 M, concentration(Mg2+) 0.006 M, S_half(Phosphate) 0.00014 M, concentration(Phosphate) 2.5e-05 to 0.008 M, Hill coefficient(Phosphate) 0.0021 M, concentration(ATP) 0.0005 M
  - D-Ribose 5-phosphate + ATP => AMP + 5-Phospho-alpha-D-ribose 1-diphosphate; tissue fibroblast; activated by Phosphate; cofactor Mg2+; concentration(Phosphate) 2.5e-05 to 0.008 M, concentration(Mg2+) 0.006 M, S_half(Phosphate) 0.00013 M, Hill coefficient(Phosphate) 0.0021 M, concentration(D-Ribose 5-phosphate) 0.00035 M, concentration(ATP) 0.0005 M
  - ATP + D-Ribose 5-phosphate => 5-Phospho-alpha-D-ribose 1-diphosphate + AMP; tissue fibroblast; activated by Phosphate; inhibited by GDP; cofactor Mg2+; concentration(ATP) 0.0005 M, concentration(Mg2+) 0.006 M, IC50(GDP) 5.2e-05 M, concentration(Phosphate) 0.001 M, concentration(GDP) 0 to 0.001 M, concentration(D-Ribose 5-phosphate) 0.00035 M
  - ATP + D-Ribose 5-phosphate => AMP + 5-Phospho-alpha-D-ribose 1-diphosphate; tissue fibroblast; activated by Phosphate; inhibited by GDP; cofactor Mg2+; IC50(GDP) 7.4e-05 M, concentration(GDP) 0 to 0.0005 M, concentration(ATP) 0.0005 M, concentration(Phosphate) 0.001 M, concentration(D-Ribose 5-phosphate) 0.00035 M, concentration(Mg2+) 0.006 M
  - ATP + D-Ribose 5-phosphate => AMP + 5-Phospho-alpha-D-ribose 1-diphosphate; tissue fibroblast; activated by Phosphate; inhibited by GDP; cofactor Mg2+; concentration(Phosphate) 0.001 M, concentration(D-Ribose 5-phosphate) 0.00035 M, IC50(GDP) 0.000225 M, concentration(ATP) 0.0005 M, concentration(GDP) 0 to 0.001 M, concentration(Mg2+) 0.006 M
  - ATP + D-Ribose 5-phosphate => 5-Phospho-alpha-D-ribose 1-diphosphate + AMP; tissue fibroblast; activated by Phosphate; inhibited by GDP; cofactor Mg2+; concentration(GDP) 0 to 0.0005 M, IC50(GDP) 0.000161 M, concentration(D-Ribose 5-phosphate) 0.00035 M, concentration(Mg2+) 0.006 M, concentration(ATP) 0.0005 M, concentration(Phosphate) 0.001 M
  - ATP + D-Ribose 5-phosphate => AMP + 5-Phospho-alpha-D-ribose 1-diphosphate; tissue fibroblast; activated by Phosphate; inhibited by GDP; cofactor Mg2+; concentration(ATP) 0.0005 M, concentration(Phosphate) 0.001 M, concentration(D-Ribose 5-phosphate) 0.00035 M, concentration(Mg2+) 0.006 M, IC50(GDP) 0.00079 M, concentration(GDP) 0 to 0.001 M
  - D-Ribose 5-phosphate + ATP => AMP + 5-Phospho-alpha-D-ribose 1-diphosphate; tissue fibroblast; activated by Phosphate; inhibited by GDP; cofactor Mg2+; concentration(Mg2+) 0.006 M, concentration(Phosphate) 0.001 M, IC50(GDP) 0.00023 M, concentration(ATP) 0.0005 M, concentration(D-Ribose 5-phosphate) 0.00035 M, concentration(GDP) 0 to 0.0005 M
  - D-Ribose 5-phosphate + ATP => AMP + 5-Phospho-alpha-D-ribose 1-diphosphate; tissue fibroblast; activated by Phosphate; inhibited by GDP; cofactor Mg2+; concentration(Phosphate) 0.001 M, concentration(D-Ribose 5-phosphate) 0.00035 M, concentration(GDP) 0 to 0.0005 M, concentration(ATP) 0.0005 M, concentration(Mg2+) 0.006 M, IC50(GDP) 0.000267 M
  - ATP + D-Ribose 5-phosphate => 5-Phospho-alpha-D-ribose 1-diphosphate + AMP; tissue fibroblast; activated by Phosphate; inhibited by GDP; cofactor Mg2+; concentration(Mg2+) 0.006 M, IC50(GDP) 0.00081 M, concentration(Phosphate) 0.001 M, concentration(ATP) 0.0005 M, concentration(D-Ribose 5-phosphate) 0.00035 M, concentration(GDP) 0 to 0.001 M
  - D-Ribose 5-phosphate + ATP => 5-Phospho-alpha-D-ribose 1-diphosphate + AMP; tissue fibroblast; activated by Phosphate; inhibited by GDP; cofactor Mg2+; IC50(GDP) 0.000251 M, concentration(D-Ribose 5-phosphate) 0.00035 M, concentration(GDP) 0 to 0.0005 M, concentration(Phosphate) 0.001 M, concentration(ATP) 0.0005 M, concentration(Mg2+) 0.006 M
  - ATP + D-Ribose 5-phosphate => AMP + 5-Phospho-alpha-D-ribose 1-diphosphate; tissue fibroblast; activated by Phosphate; inhibited by GDP; cofactor Mg2+; concentration(D-Ribose 5-phosphate) 0.00035 M, concentration(Phosphate) 0.001 M, concentration(GDP) 0 to 0.001 M, IC50(GDP) 0.000565 M, concentration(ATP) 0.0005 M, concentration(Mg2+) 0.006 M
  - D-Ribose 5-phosphate + ATP => AMP + 5-Phospho-alpha-D-ribose 1-diphosphate; tissue fibroblast; activated by Phosphate; inhibited by GDP; cofactor Mg2+; concentration(Phosphate) 0.001 M, concentration(Mg2+) 0.006 M, concentration(D-Ribose 5-phosphate) 0.00035 M, IC50(GDP) 0.000222 M, concentration(GDP) 0 to 0.0005 M, concentration(ATP) 0.0005 M
  - D-Ribose 5-phosphate + ATP => AMP + 5-Phospho-alpha-D-ribose 1-diphosphate; tissue fibroblast; activated by Phosphate; inhibited by GDP; cofactor Mg2+; concentration(GDP) 0 to 0.001 M, concentration(ATP) 0.0005 M, concentration(Mg2+) 0.006 M, concentration(D-Ribose 5-phosphate) 0.00035 M, IC50(GDP) 0.00077 M, concentration(Phosphate) 0.001 M
  - D-Ribose 5-phosphate + ATP => 5-Phospho-alpha-D-ribose 1-diphosphate + AMP; tissue fibroblast; activated by Phosphate; inhibited by GDP; cofactor Mg2+; concentration(Phosphate) 0.001 M, concentration(D-Ribose 5-phosphate) 0.00035 M, concentration(Mg2+) 0.006 M, IC50(GDP) 0.000204 M, concentration(ATP) 0.0005 M, concentration(GDP) 0 to 0.0005 M
  - D-Ribose 5-phosphate + ATP => AMP + 5-Phospho-alpha-D-ribose 1-diphosphate; tissue fibroblast; activated by Phosphate; inhibited by ADP; cofactor Mg2+; rate law Noncompetitive inhibition; recombinant; concentration(ADP) 0 to 3e-05 M, Ki(ADP) 7e-06 M, concentration(Mg2+) 0.006 M, concentration(ATP) 1.5e-05 to 0.0001 M, concentration(Phosphate) 0.001 M, Ki(ADP) 3e-06 M, concentration(D-Ribose 5-phosphate) 0.00035 M
  - ATP + D-Ribose 5-phosphate => 5-Phospho-alpha-D-ribose 1-diphosphate + AMP; tissue fibroblast; activated by Phosphate; inhibited by ADP; cofactor Mg2+; concentration(ATP) 7.5e-06 to 0.0001 M, concentration(Mg2+) 0.006 M, concentration(Phosphate) 0.001 M, concentration(D-Ribose 5-phosphate) 0.00035 M, Ki(ADP) 6e-06 M, concentration(ADP) 0 to 5e-05 M
  - ATP + D-Ribose 5-phosphate => AMP + 5-Phospho-alpha-D-ribose 1-diphosphate; tissue fibroblast; activated by Phosphate; inhibited by ADP; cofactor Mg2+; concentration(Phosphate) 0.001 M, Ki(ADP) 6e-06 M, concentration(Mg2+) 0.006 M, concentration(ADP) 0 to 5e-05 M